ORMDL3: innate immunity interactions
Curated in InnateDB. Organism: Homo sapiens.

- EP300 interacts with ORMDL3 (transcriptional regulation; ORMDL3 dna). chromatin immunoprecipitation assay, epithelial cell of lung, lung adenocarcinoma cell line, PMID 22546552
- ORMDL3 interacts with CREB1 (transcriptional regulation; ORMDL3 dna). chromatin immunoprecipitation assay, epithelial cell of lung, lung adenocarcinoma cell line, PMID 22546552
- ORMDL3 interacts with ELAVL1 (physical association; ORMDL3 rna). anti bait coimmunoprecipitation, epithelial cell, cervical cancer cell line, PMID 19322201
- SULT1E1 interacts with ORMDL3 (transcriptional regulation; ORMDL3 dna). chromatin immunoprecipitation assay, epithelial cell of lung, lung adenocarcinoma cell line, PMID 22546552